Most important signaling molecules characterizing EBV + GC
Overview of Epstein–Barr-Virus-Associated Gastric Cancer Correlated with Prognostic Classification and Development of Therapeutic Options. Valli De Re, et al. Int J Mol Sci. 2020 Dec;21(24):9400. PMC7764600, F2

The most important signaling molecules characterizing EBV + GC. There are four main signals known: (1) Gene mutations, mainly affecting the PIK3CA and ARID1A genes, which lead to an activation of the PI3K/Akt pathway; (2) activation of the tyrosine kinase pathway mainly due to amplification of the MET gene; (3) hypermethylation of several genes, in particular, RCOR2 and CDKN2A genes, which leads to the activation of cyclases and an increase in the inflammation surrounding the tumor site with an increase in reactive oxygen species (ROS) production and the release of several cytokines; and (4) amplification of the chromosome 9p24.1, including the PDCD1L 1-2 and JAK2 genes.

Automatic matches of the figure's words to Homo sapiens gene names (unchecked): ARID1A, EGFR, EGF, MTOR, PTEN, HGF, RCOR2, CDKN2A
